Text mining of the figure suggests these Homo sapiens genes: BAX, APAF1, SOD1
Text mining of the figure suggests these Mus musculus genes: Gsta, Bax, Apaf1, Sod1

Caption: The model of JS‐K‐induced anti‐tumour activity in gastric cancer. As a lead anti‐cancer drug compound, JS‐K significantly suppressed the expression of the core proteins of mitochondria respiratory chain (MRC) complex I and IV, resulting in the reduction of MRC complex I and IV activity and the subsequent reactive oxygen species (ROS) production. In addition, JS‐K down‐regulated SOD1 and catalase, which facilitated the reduction of SOD1 and catalase reducing activity and promoted the inhibition of ROS clearance. The aberrant ROS then induces mitochondria depolarization, caspase signalling pathway activation and subsequent apoptotic cell death. Therefore, MRC complex I and IV or antioxidant enzymes act as novel targets for JS‐K in mediating ROS‐dependent anti‐cancer activity in gastric cancer
Paper: JS‐K induces reactive oxygen species‐dependent anti‐cancer effects by targeting mitochondria respiratory chain complexes in gastric cancer. Xudong Zhao, et al. J Cell Mol Med. 2019 Apr;23(4):2489-2504. PMC6433691, F7
Pathway figure: Model of JS‐K‐induced anti‐tumour activity in gastric cancer
